MNXR200953: reaction in the MetaNetX namespace

Reaction: N(6)-methyl-dAMP + diphosphate + H(+) = N(6)-methyl-dATP + H2O
Mass and charge balanced.
Compounds:
- N(6)-methyl-dAMP (MNXM1129113; chebi:169976), C11H14N5O6P, charge -2, SMILES CNC1=NC=NC2=C1N=CN2[C@H]1C[C@H](O)[C@@H](COP(=O)([O-])[O-])O1
- diphosphate (MNXM11; chebi:33019), HO7P2, charge -3, SMILES [H]OP(=O)([O-])OP(=O)([O-])[O-]
- H(+) (MNXM1; mnx:PROTON), H, charge 1, SMILES [H+]
- N(6)-methyl-dATP (MNXM1129311; chebi:172872), C11H14N5O12P3, charge -4, SMILES CNC1=NC=NC2=C1N=CN2[C@H]1C[C@H](O)[C@@H](COP(=O)([O-])OP(=O)([O-])OP(=O)([O-])[O-])O1
- H2O (WATER; mnx:WATER), H2O, charge 0, SMILES [H]O[H]

The same reaction in each source database:
- Rhea 67604: N(6)-methyl-dATP + H2O = N(6)-methyl-dAMP + diphosphate + H(+)
